Ubiquitin proteasome system
Parkinson's Disease Map. Organism: Homo sapiens.

Interactions:
1. PARK7 [neuron] => PARK7 dimer (PARK7) [neuron] (PMID 20156966)
2. generic protein {ubiquitinated} [neuron] => (degraded) (catalysed by autophagy [neuron]; PMID 17580304, 22017874)
3. PARK7 {mutated L166P} [neuron] + BAG1 [neuron] => PARK7 dimer (PARK7 {mutated L166P}) [neuron] (PMID 20156966)
4. PARK7 {mutated L166P} [neuron] => misfolded (PARK7 {ubiquitinated, mutated L166P}) [neuron] (PMID 18931696, 20156966)
5. misfolded (PARK7 {ubiquitinated, mutated L166P}) [neuron] may inhibit protein unfolding [neuron] (PMID 18931696)
6. misfolded (PARK7 {ubiquitinated, mutated L166P}) [neuron] => misfolded (PARK7 {ubiquitinated, mutated L166P}) [neuron] (catalysed by PRKN [neuron]; PMID 18931696)
7. misfolded (PARK7 {ubiquitinated, mutated L166P}) [neuron] => (degraded) (PMID 18931696)
8. proteasome:substrate complex (generic protein {ubiquitinated}:26S proteasome) [neuron] => (degraded) + ubiquitin [neuron] (catalysed by protein unfolding [neuron], UPS [neuron]; inhibited by SNCA {mutated A30P} [neuron], SNCA {mutated A53T} [neuron], protofibril (SNCA) [neuron]; PMID 18931696, 12495618, 11309365, 14711827, 11739566)
9. generic protein [neuron] + ubiquitin [neuron] => generic protein {ubiquitinated} [neuron] (catalysed by ubiquitin conjugating enzyme activity [neuron], ubiquitin protein ligase activity [neuron]; PMID 21151032)
10. generic protein {ubiquitinated} [neuron] + ubiquitin [neuron] => generic protein {ubiquitinated} [neuron] (catalysed by ubiquitin-ubiquitin ligase activity [neuron], ubiquitin protein ligase activity [neuron]; PMID 18931696)
11. generic protein {ubiquitinated} [neuron] => generic protein [neuron] + ubiquitin [neuron] (catalysed by protein deubiquitination [neuron]; PMID 21151032)
12. generic protein {ubiquitinated} [neuron] => generic protein {ubiquitinated} [neuron] (catalysed by protein deubiquitination [neuron]; PMID 18931696)
13. generic protein {ubiquitinated} [neuron] + HSPA4 {ATP} [neuron] => HSPA4:ADP:protein (generic protein {ubiquitinated}:HSPA4 {ADP}) [neuron] (catalysed by ST13 [neuron]; PMID 11076956, 21818581)
14. BAG3 [neuron] + STUB1 [neuron] + HSPA4:ADP:protein (generic protein {ubiquitinated}:HSPA4 {ADP}) [neuron] + HSPB8 [neuron] => BAG3:HSPB8:HSPA4:ADP:protein (HSPA4 {ADP}:generic protein {ubiquitinated}):STUB1 [neuron] (catalysed by DNAJB1 [neuron]; inhibited by BAG1 [neuron]; possibly catalysed by VCP [neuron]; PMID 18931696, 19229298, 21818581, 20570967)
15. HSPA4:ADP:protein (generic protein {ubiquitinated}:HSPA4 {ADP}) [neuron] + 26S hybrid proteasome (19S regulatory complex (Base (PSMC5:ADRM1:PSMD2:PSMD1:PSMC1:PSMD4:PSMC3:PSMC2:PSMC4:PSMC6):Lid (PSMD7:PSMD8:PSMD9:PSMD6:PSMD11:PSMD12:PSMD3:PSMD4:PSMD14)):20S core complex (alpha subunit (PSMA3:PSMA5:PSMA6:PSMA7:PSMA2:PSMA1:PSMA4):beta subunit (PSMB2:PSMB4:PSMB7:PSMB6:PSMB3:PSMB1:PSMB5))) [neuron] => proteasome:substrate complex (generic protein {ubiquitinated}:26S proteasome) [neuron] (association; requires shutling factors (RAD23A:RAD23B) [neuron]; PMID 18931696, 15936278, 19229298)
16. HSPA4:ADP:protein (generic protein {ubiquitinated}:HSPA4 {ADP}) [neuron] => HSPA4:ADP:protein (generic protein {ubiquitinated}:HSPA4 {ADP}) [neuron] (catalysed by BAG1 [neuron], DNAJB2 [neuron]; PMID 15936278, 19229298)
17. BAG3:HSPB8:HSPA4:ADP:protein (HSPA4 {ADP}:generic protein {ubiquitinated}):STUB1 [neuron] => generic protein {ubiquitinated} [neuron] (catalysed by BAG3 [neuron]; PMID 19229298, 21818581)
18. HTT {mutated polyQ} [neuron] => (degraded) (inhibited by HTT {mutated polyQ} [neuron]; catalysed by UBE3A [neuron], STUB1 [neuron], BAG1 [neuron]; PMID 19712056, 15664989, 18201976)
19. HTT {mutated polyQ} [neuron] inhibits protein unfolding [neuron] (PMID 18201976)
20. VCP [neuron] + ATXN3 [neuron] => VCP:ATXN3 [neuron] (association; PMID 18931696)
21. VCP:ATXN3 [neuron] activates protein deubiquitination [neuron] (PMID 18931696)
22. ATXN3 {ubiquitinated, mutated polyQ} [neuron] => ATXN3 {ubiquitinated, mutated polyQ} [neuron] (inhibited by STUB1:ATXN3 {ubiquitinated, mutated polyQ, active} [neuron]; PMID 20943656, 21855799)
23. ATXN3 {ubiquitinated, mutated polyQ} [neuron] activates protein deubiquitination [neuron] (PMID 20943656)
24. ATXN3 {ubiquitinated, mutated polyQ} [neuron] inhibits protein unfolding [neuron] (PMID 15664989)
25. ATXN3 {ubiquitinated, mutated polyQ} [neuron] + STUB1 [neuron] => STUB1:ATXN3 {ubiquitinated, mutated polyQ, active} [neuron] (association; PMID 21855799)
26. ATXN3 {ubiquitinated, mutated polyQ} [neuron] activates type 3 spinocerebellar ataxia [neuron] (PMID 18931696)
27. ATXN3 {ubiquitinated, mutated polyQ} [neuron] => (degraded) (catalysed by STUB1 [neuron]; PMID 15664989)
28. ATXN3 [neuron] => ATXN3 {ubiquitinated, active} [neuron] (PMID 20943656)
29. ATXN3 {ubiquitinated, active} [neuron] activates protein deubiquitination [neuron] (PMID 20943656)
30. misfolded (generic protein) [neuron] => generic protein [neuron] (requires HSP70:chaperone (co-chaperones of HSP70 (BAG1:STUB1:DNAJB2):HSP70) [neuron]; PMID 17565442, 18931696)
31. APP (Abeta42) [neuron] => (degraded) (catalysed by HSP70 [neuron], STUB1 [neuron]; PMID 17317785, 16973602)
32. FAF1 [neuron] inhibits HSP70 [neuron] (PMID 15596450)
33. HSP70 [neuron] activates protein unfolding [neuron] (PMID 15596450)
34. glutathione [neuron] + PSMA5 [neuron] => PSMA5 {S-glutathione} [neuron] (association; requires ROS [neuron]; PMID 24563857, 24396728)
35. PSMA5 {S-glutathione} [neuron] activates UPS [neuron] (PMID 24563857, 24396728)
36. APP [neuron] => APP (Abeta42) [neuron] (PMID 16973602)
37. dexamethasone [neuron] activates ubiquitin [neuron] (PMID 16972273)
38. GSH/GSSG ratio (glutathione disulfide:glutathione) [neuron] activates ubiquitin [neuron] (PMID 9576483, 24563857, 19542204, 23129554)

Genes: HSPA4, RAD23A, RAD23B, PSMD7, PSMD8, PSMD9, PSMD6, PSMD11, PSMD12, PSMD3, PSMD4, PSMD14, PSMC5, ADRM1, PSMD2, PSMD1, PSMC1, PSMC3, PSMC2, PSMC4, PSMC6, PSMA3, PSMA5, PSMA6, PSMA7, PSMA2, PSMA1, PSMA4, PSMB2, PSMB4, PSMB7, PSMB6, PSMB3, PSMB1, PSMB5, BAG3, HSPB8, STUB1, PARK7, ATXN3, VCP, BAG1, DNAJB2, HSPA1A, SNCA, HTT, PRKN, APP, UBE3A, FAF1, DNAJB1, ST13

Small molecules and drugs: glutathione disulfide, glutathione, dexamethasone, ROS

Outcomes and processes: protein deubiquitination, protein unfolding, type 3 spinocerebellar ataxia, ubiquitin protein ligase activity, ubiquitin-ubiquitin ligase activity, UPS, ubiquitin conjugating enzyme activity, autophagy